Source: MetaCyc pathway diagram

Processes:
1. a [pyruvate dehydrogenase E2 protein] N6-dihydrolipoyl-L-lysine + NAD+ <=> NADH + H+ + a [pyruvate dehydrogenase E2 protein] N6-lipoyl-L-lysine
   catalysed by: dihydrolipoyl dehydrogenase (needs or is activated by FAD) (inhibited by NADH); PdhD; Lpd; Synpcc7942_1198; dihydrolipoyl dehydrogenase
2. H+ + a [pyruvate dehydrogenase E2 protein] N6-lipoyl-L-lysine + pyruvate <=> a [pyruvate dehydrogenase E2 protein] N6-S-acetyldihydrolipoyl-L-lysine + CO2
   catalysed by: pyruvate dehydrogenase (pyruvate dehydrogenase β subunit, PDHA1); AceE; pyruvate dehydrogenase complex E1 component (PdhB, PdhA); pyruvate dehydrogenase E1 component (somatic) (pyruvate dehydrogenase E1 component α subunit (somatic), pyruvate dehydrogenase E1 component β subunit); pyruvate dehydrogenase (PdhA, PdhB)
3. coenzyme A + a [pyruvate dehydrogenase E2 protein] N6-S-acetyldihydrolipoyl-L-lysine <=> acetyl-CoA + a [pyruvate dehydrogenase E2 protein] N6-dihydrolipoyl-L-lysine
   catalysed by: dihydrolipoyllysine-residue acetyltransferase; PdhC; AceF; PDC-E2 [mitochondrion]
4. phosphate + acetyl-CoA + oxaloacetate + ADP => coenzyme A + citrate + ATP
   catalysed by: ATP-citrate synthase; ATP-citrate lyase (AclB, AclA) (needs or is activated by Mg2+, Mn2+) (inhibited by oxaloacetate, ADP); ATP-citrate lyase

This is the pathway superpathway of acetyl-CoA biosynthesis

Identifier: PWY-5173
